Protein: Eef1a1 (eukaryotic translation elongation factor 1 alpha 1)
Species: Mus musculus
Database: PhosphoSitePlus regulatory sites
Protein type: Nucleolus; Translation; Translation elongation
UniProt: P10126

Modified sites with a known effect (3):
- K165 monomethylation: TEPPYSQkRYEEIVK | domain GTP_EFTU | function: molecular association, regulation | process: translation, altered | protein binding: EEF1D (disrupted); eEF1B (disrupted); EEF1G (disrupted) | PMID 28108655
- K165 dimethylation: TEPPYSQkRYEEIVK | domain GTP_EFTU | function: molecular association, regulation | process: translation, altered | protein binding: EEF1D (disrupted); eEF1B (disrupted); EEF1G (disrupted) | PMID 28108655
- K165 trimethylation: TEPPYSQkRYEEIVK | domain GTP_EFTU | function: molecular association, regulation | process: translation, altered | protein binding: EEF1D (disrupted); eEF1B (disrupted); EEF1G (disrupted) | PMID 28108655
